LRRN2 (Homo sapiens): relations recorded in Comparative Toxicogenomics Database
This database curates links between chemicals and genes. Its gene-to-gene pairs are inferred by rule, often only because both genes are linked to the same chemical, so the cited papers may not show a direct effect.

LRRN2 has its expression controlled by PPARA [PMID 19710929].
LRRN2 is affected by 17beta-estradiol [PMID 31614463]; Arsenic [PMID 25304211]; CGP 52608 [PMID 28238834]; Delta(9)-tetrahydrocannabinol [PMID 29691375]; N(alpha)-methyl-L-tryptophan [PMID 31054353]; aristolochic acid A [PMID 33212167]; benzo[a]pyrene [PMID 27901495, 32234424]; bisphenol A [PMID 25181051, 27685785]; cyclosporin A [PMID 27989131]; cytarabine [PMID 21198554]; iron dichloride [PMID 35984750]; paracetamol [PMID 22230336]; pirinixic acid [PMID 19710929]; triclosan [PMID 30510588]; valproic acid [PMID 29154799].
LRRN2 is in a complex with RORA.